ModelSEED biochemistry: reactions without an EC number (Published Model) (part 3 of 8)

1253 reactions.

O2 + 2 H+ + Anthracene => Anthracene-9,10-dihydrodiol
  R_R07687_c, rxn31524; not balanced as written (CI:-2)
11 H+ + 11 Formononetin => 8 Ononin
  R_R07733_c, rxn31525; not balanced as written (MI:H:-44/O:-28)
11 H+ + 11 Formononetin => 8 Ononin
  R_R07733_p, rxn31526; not balanced as written (MI:H:-44/O:-28); obsolete duplicate of rxn31525
8 Albireodelphin => 11 Gentiodelphin
  R_R07743_c, rxn31527; not balanced as written (MI:C:225/H:204/O:108)
S-Adenosyl-L-methionine + 2 S + Protein N6-(octanoyl)lysine <=> L-Methionine + H+ + 5'-Deoxyadenosine + Protein N6-(lipoyl)lysine
  R_protein_N6__octanoyl_lysine_sulfur_sulfurtransferase, rxn31528; also called R_protein_N6_octanoyl_lysine_sulfur_sulfurtransferase
S-Adenosyl-L-methionine + 2 S + Octanoyl-ACP <=> L-Methionine + H+ + 5'-Deoxyadenosine + Lipoyl-ACP
  R_octanoyl_[acp]_sulfur_sulfurtransferase, rxn31529; not balanced as written (MI:C:-11/H:-21/N:-2/O:-7/P:-1|CI:2)
NADPH + O2 + 4 H+ + Bromoxynil => H2O + NADP + HCN + 2,6-Dibromohydroquinone
  R_bromoxynil_NADPH_oxygen_oxidoreductase, rxn31530; not balanced as written (CI:-2)
2 H+ + Phytoene => 2 Geranylgeranyl diphosphate
  R_R07916_c, rxn31537; not balanced as written (MI:O:-14/P:-4|CI:8)
2 H2O + 3 O2 + 4 H+ + 2 1,3,7-Trimethyluric acid => 2 CO2 + 2 H2O2 + 2 3,6,8-Trimethylallantoin
  R_R07981_c, rxn31539; not balanced as written (CI:-4)
35 H+ + 19 Malonyl-CoA + 15 Cinnamoyl-CoA <=> 34 CoA + 12 CO2 + 12 Pinocembrin chalcone
  R_malonyl_CoA_cinnamoyl_CoA_malonyltransferase__cyclizing_, rxn31540; also called R_malonyl_CoA_cinnamoyl_CoA_malonyltransferase_cyclizing_; not balanced as written (CI:-16)
8 H+ + 4 Malonyl-CoA + 4 Caffeoyl-CoA <=> 8 CoA + 3 CO2 + 3 Eriodictyol chalcone
  R_malonyl_CoA_caffeoyl_CoA_malonyltransferase__cyclizing_, rxn31541; also called R_malonyl_CoA_caffeoyl_CoA_malonyltransferase_cyclizing_; not balanced as written (CI:-4)
49 H+ + 29 Malonyl-CoA + 27 Feruloyl-CoA <=> 56 CoA + 21 CO2 + 21 Homoeriodictyol chalcone
  R_malonyl_CoA_feruloyl_CoA_malonyltransferase__cyclizing_, rxn31542; also called R_malonyl_CoA_feruloyl_CoA_malonyltransferase_cyclizing_; not balanced as written (CI:-20)
7 Catechol => 6 H+ + 6 2-Fluorocyclohexadiene-cis,cis-1,2-diol-1-carboxylate
  R_R08122_c, rxn31543; not balanced as written (MI:F:-6/O:-10)
25 H+ + 14 1,4-Dihydroxy-6-naphthoate => 12 Cyclic de-hypoxanthine futalosine
  R_R08589_c, rxn31546; not balanced as written (MI:C:-14/H:-33/O:-28|CI:23)
NADPH + O2 + L-Tyrosine => H2O + NADP + CO2 + H+ + (Z)-4-Hydroxyphenylacetaldehyde-oxime
  R_L_tyrosine_NADPH_oxygen_oxidoreductase__N_hydroxylating__decarboxylating_, rxn31547; also called R_L_tyrosine_NADPH_oxygen_oxidoreductase_N_hydroxylating__decarboxylating_; not balanced as written (CI:2)
5 H+ + 5 2-C-methyl-D-erythritol2-4-cyclodiphosphate + 2 Reducedferredoxin <=> 5 H2O + 5 1-Hydroxy-2-methyl-2-butenyl 4-diphosphate + 2 Oxidizedferredoxin
  R__E__4_hydroxy_3_methylbut_2_en_1_yl_diphosphate_oxidized_ferredoxin_oxidoreductase__hydrating_, rxn31548; also called R_E__4_hydroxy_3_methylbut_2_en_1_yl_diphosphate_oxidized_ferredoxin_oxidoreductase__hydrating_; not balanced as written (CI:-6)
0.378 L-Glutamate + 0.74 Glycine + 0.624 L-Alanine + 0.38 L-Lysine + 0.417 L-Aspartate + 0.319 L-Arginine + 0.529 L-Serine + 0.372 L-Methionine + 0.272 L-Tryptophan + 0.336 L-Phenylalanine + 0.307 L-Tyrosine + 0.423 L-Leucine + 0.358 L-Histidine + 0.483 L-Proline + 0.474 L-Valine + 0.467 L-Threonine + 0.423 L-Isoleucine + 0.231 L-Cystine <=> Amino acid
  R_Amioacid_synthesis_c, rxn31586; not balanced as written (MI:C:-36.593/H:-68.967/N:-9.089/O:-16.421/R:1/S:-0.834|CI:0.096)
0.146 Sucrose + 0.111 D-Fructose + 0.067 D-Ribose + 0.055 Galactose + 0.055 D-Mannose + 0.086 UDPgalacturonate + 0.278 alpha-D-Glucose + 2.33 Hemicellulose <=> Carbohydrates
  R_Carbohydrate_synthesis_c, rxn31587; not balanced as written (CPDFORMERROR)
Glycerol + Linoleate <=> 3 H2O + Glyceroltrilinolate
  R_Glyceroltrilinolate_synthesis_c, rxn31588; not balanced as written (CPDFORMERROR)
Glycerol + Linolenate <=> 3 H2O + Glyceroltrilinoleate
  R_Glyceroltrilinoleate_synthesis_c, rxn31589; not balanced as written (CPDFORMERROR)
3 H2O + Glycerol trioleate => Glycerol + Oleate
  R_Glyceroltrioleate_synthesis_c, rxn31590; not balanced as written (MI:C:36/H:69/O:4|CI:1)
3 H2O + glycerol tripalmitate => Glycerol + Palmitate
  R_Glyceroltripalmitate_synthesis_c, rxn31591; not balanced as written (MI:C:32/H:65/O:4|CI:1)
Glycerol + Palmitoleic acid <=> 3 H2O + Glyceroltripalmitoleate
  R_Glyceroltripalmitoleate_synthesis_c, rxn31592; not balanced as written (CPDFORMERROR)
Glycerol + ocdca <=> 3 H2O + Glyceroltristearate
  R_Glyceroltristearate_synthesis_c, rxn31593; not balanced as written (CPDFORMERROR)
0.144 Galactose + 0.3 D-Mannose + 1.248 Xylose + 0.166 Glucuronate + 0.548 D-Arabinose + 0.166 D-Galacturonate + 3.253 alpha-D-Glucose <=> Hemicellulose
  R_Hemicellulose_synthesis_c, rxn31594; not balanced as written (CPDFORMERROR)
1.851 Coniferol + 1.587 Sinapyl alcohol + 2.221 p-Coumaryl alcohol <=> Lignin
  R_Lignin_synthesis_c, rxn31595; not balanced as written (CPDFORMERROR)
1.466 Glycerol trioleate + 0.373 glycerol tripalmitate + 1.035 Glyceroltrilinolate + 0.157 Glyceroltrilinoleate + 0.034 Glyceroltripalmitoleate + 0.093 Glyceroltristearate <=> lipids
  R_Lipid_synthesis_c, rxn31596; not balanced as written (CPDFORMERROR)
5.641 Cl- + 20.461 K+ <=> Materials
  R_Material_synthesis_c, rxn31597; not balanced as written (CPDFORMERROR)
6.799 Protein + 0.781 Amino acid + 0.061 Nucleic_acids <=> Nitrogenous compounds
  R_Nitrogenous_compound_synthesis_c, rxn31598; not balanced as written (CPDFORMERROR)
0.246 ATP + 0.239 GTP + 0.259 CTP + 0.258 UTP + 0.254 dATP + 0.246 dGTP + 0.268 dCTP + 0.259 TTP <=> Nucleic_acids
  R_Nucleic_acid_synthesis_c, rxn31599; not balanced as written (CPDFORMERROR)
1.515 Oxaloacetate + 0.676 Glyoxalate + 0.746 L-Malate + 1.562 Citrate + 0.555 Oxalate + 1.724 cis-Aconitate <=> Organic_acids
  R_Organic_acid_synthesis_c, rxn31600; not balanced as written (CPDFORMERROR)
1.527 L-Glutamate + 0.044 Glycine + 1.153 L-Alanine + 5.7e-05 L-Lysine + 0.414 L-Aspartate + 0.096 L-Arginine + 0.612 L-Serine + 0.123 L-Methionine + 0.004 L-Tryptophan + 0.313 L-Phenylalanine + 0.244 L-Tyrosine + 1.509 L-Leucine + 0.091 L-Histidine + 0.762 L-Proline + 0.249 L-Valine + 0.175 L-Threonine + 0.464 L-Isoleucine + 0.031 L-Cystine <=> Protein
  R_Protein_synthesis_c, rxn31601; not balanced as written (MI:C:-35.247/H:-68.256/N:-6.316/O:-17.597/R:2/S:-0.185|CI:1.845)
alpha-D-Glucose <=> C00267_biomass
  Bc1, rxn31608; not balanced as written (CPDFORMERROR)
L-Seryl-tRNA(Ser) <=> tRNA(Ser) + C00065_biomass
  Bc10, rxn31609; not balanced as written (CPDFORMERROR)
L-Threonyl-tRNA(Thr) <=> tRNA(Thr) + C00188_biomass
  Bc11, rxn31610; not balanced as written (CPDFORMERROR)
L-Methionyl-tRNA <=> tRNA(Met) + C00073_biomass
  Bc12, rxn31611; not balanced as written (CPDFORMERROR)
L-Cysteinyl-tRNA(Cys) <=> tRNA(Cys) + C00097_biomass
  Bc13, rxn31612; not balanced as written (CPDFORMERROR)
L-Valyl-tRNA(Val) <=> tRNA(Val) + C00183_biomass
  Bc14, rxn31613; not balanced as written (CPDFORMERROR)
L-Leucyl-tRNA <=> tRNA(Leu) + C00123_biomass
  Bc15, rxn31614; not balanced as written (CPDFORMERROR)
L-Isoleucyl-tRNA(Ile) <=> tRNA(Ile) + C00407_biomass
  Bc16, rxn31615; not balanced as written (CPDFORMERROR)
Gln-tRNA(Gln) <=> tRNA(Gln) + C00064_biomass
  Bc17, rxn31616; not balanced as written (CPDFORMERROR)
L-Arginyl-tRNA <=> tRNA(Arg) + C00062_biomass
  Bc18, rxn31617; not balanced as written (CPDFORMERROR)
L-Prolyl-tRNA(Pro) <=> tRNA(Pro) + C00148_biomass
  Bc19, rxn31618; not balanced as written (CPDFORMERROR)
Sucrose <=> C00089_biomass
  Bc2, rxn31619; not balanced as written (CPDFORMERROR)
L-Lysyl-tRNA <=> tRNA(Lys) + C00047_biomass
  Bc20, rxn31620; not balanced as written (CPDFORMERROR)
L-Histidyl-tRNA(His) <=> tRNA(His) + C00135_biomass
  Bc21, rxn31621; not balanced as written (CPDFORMERROR)
L-Phenylalanyl-tRNA(Phe) <=> tRNA(Phe) + C00079_biomass
  Bc22, rxn31622; not balanced as written (CPDFORMERROR)
L-Tyrosyl-tRNA(Tyr) <=> tRNA(Tyr) + C00082_biomass
  Bc23, rxn31623; not balanced as written (CPDFORMERROR)
L-Tryptophanyl-tRNA(Trp) <=> tRNA(Trp) + C00078_biomass
  Bc24, rxn31624; not balanced as written (CPDFORMERROR)
Asn-tRNA(Asn) <=> tRNA(Asn) + C00152_biomass
  Bc25, rxn31625; not balanced as written (CPDFORMERROR)
p-Coumaryl alcohol <=> C02646_biomass
  Bc26, rxn31626; not balanced as written (CPDFORMERROR)
Coniferol <=> C00590_biomass
  Bc27, rxn31627; not balanced as written (CPDFORMERROR)
Sinapyl alcohol <=> C02325_biomass
  Bc28, rxn31628; not balanced as written (CPDFORMERROR)
beta-D-Fructose <=> C02336_biomass
  Bc29, rxn31629; not balanced as written (CPDFORMERROR)
Cellulose <=> C00760_biomass
  Bc3, rxn31630; not balanced as written (CPDFORMERROR)
Palmitate <=> C00249_biomass
  Bc30, rxn31631; not balanced as written (CPDFORMERROR)
dATP <=> PPi + C00131_biomass
  Bc31, rxn31632; not balanced as written (CPDFORMERROR)
dGTP <=> PPi + C00286_biomass
  Bc32, rxn31633; not balanced as written (CPDFORMERROR)
dCTP <=> PPi + C00458_biomass
  Bc33, rxn31634; not balanced as written (CPDFORMERROR)
TTP <=> PPi + C00459_biomass
  Bc34, rxn31635; not balanced as written (CPDFORMERROR)
ATP <=> PPi + C00002_biomass
  Bc35, rxn31636; not balanced as written (CPDFORMERROR)
GTP <=> PPi + C00044_biomass
  Bc36, rxn31637; not balanced as written (CPDFORMERROR)
CTP <=> PPi + C00063_biomass
  Bc37, rxn31638; not balanced as written (CPDFORMERROR)
UTP <=> PPi + C00075_biomass
  Bc38, rxn31639; not balanced as written (CPDFORMERROR)
Xylose <=> C00181_biomass
  Bc5, rxn31641; not balanced as written (CPDFORMERROR)
Glu-tRNA(Gln) <=> tRNA(Gln) + C00025_biomass
  Bc6, rxn31642; not balanced as written (CPDFORMERROR)
L-Alanyl-tRNA <=> tRNA(Ala) + C00041_biomass
  Bc7, rxn31643; not balanced as written (CPDFORMERROR)
Asp-tRNA(Asn) <=> tRNA(Asn) + C00049_biomass
  Bc8, rxn31644; not balanced as written (CPDFORMERROR)
Glycyl-tRNA(Gly) <=> tRNA(Gly) + C00037_biomass
  Bc9, rxn31645; not balanced as written (CPDFORMERROR)
C00293 <=> alpha-D-Glucose
  RN03_c, rxn31735; not balanced as written (CPDFORMERROR)
C00293 <=> alpha-D-Glucose
  RN03_p, rxn31736; not balanced as written (CPDFORMERROR); obsolete duplicate of rxn31735
Folate <=> C00504_biomass
  V0001, rxn31737; not balanced as written (CPDFORMERROR)
Riboflavin <=> C00255_biomass
  V0002, rxn31738; not balanced as written (CPDFORMERROR)
BIOT <=> C00120_biomass
  V0003, rxn31739; not balanced as written (CPDFORMERROR)
Chlorophyll a <=> C05306_biomass
  V0004, rxn31740; not balanced as written (CPDFORMERROR)
Q <=> C00399_biomass
  V0005, rxn31741; not balanced as written (CPDFORMERROR)
Thiamin <=> C00378_biomass
  V0006, rxn31742; not balanced as written (CPDFORMERROR)
Nicotinamide <=> C00153_biomass
  V0007, rxn31743; not balanced as written (CPDFORMERROR)
CoA <=> C00010_biomass
  V0008, rxn31744; not balanced as written (CPDFORMERROR)
H2O + Xanthoxin => 3 H+ + Xanthoxic acid
  -, rxn31775; dG'0 -22.1 +/- 0.6 kcal/mol (eQuilibrator); not balanced as written (CI:2)
2 H+ + 3-(2,4-dihydroxyphenyl)-4,7-dihydroxycoumarin <=> H2O + Coumestrol
  RXN-10867, rxn31871
2 H+ + 3-(2,4-dihydroxyphenyl)-4,7-dihydroxycoumarin <=> H2O + Coumestrol
  RXN-10867, rxn31872; obsolete duplicate of rxn31871, rxn31880
2 H+ + 3-(2,4-dihydroxyphenyl)-4,7-dihydroxycoumarin <=> H2O + Coumestrol
  RXN-10867, rxn31880; obsolete duplicate of rxn31871, rxn31872
H2O + 4-Coumaroyl-CoA <=> 2 H+ + Caffeoyl-CoA
  p-coumaroyl-CoA:caffeoyl-CoA 3-hydroxylase, rxn31906; dG'0 -3.9 +/- 0.7 kcal/mol (eQuilibrator); not balanced as written (CI:2)
H2O + 4-Coumaroyl-CoA <=> 2 H+ + Caffeoyl-CoA
  p-coumaroyl-CoA:caffeoyl-CoA 3-hydroxylase, rxn31912; dG'0 -3.9 +/- 0.7 kcal/mol (eQuilibrator); not balanced as written (CI:2); obsolete duplicate of rxn31906
NADPH + O2 + H+ + 7-hydroxy-chlorophyllide a <=> 2 H2O + NADP + Chlorophyllide b
  RXN-7677, rxn31986; not balanced as written (CPDFORMERROR)
2 H2O + beta-Carotene <=> 4 H+ + Zeaxanthin
  -, rxn32018; not balanced as written (CI:4)
3 ADP + 3 Phosphate + 3 H+ + 8 hn <=> 3 H2O + 3 ATP
  -, rxn32035
Phytoene <=> 4 H+ + 9,9'-Di-cis-zeta-carotene
  RXN1F-347, rxn32040; not balanced as written (CI:4); obsolete duplicate of rxn31005
H2O + 2'-Hydroxydaidzein <=> 3 H+ + 3-(2,4-dihydroxyphenyl)-4,7-dihydroxycoumarin
  RXN-10866, rxn32136; not balanced as written (CI:2)
H2O + 2'-Hydroxydaidzein <=> 3 H+ + 3-(2,4-dihydroxyphenyl)-4,7-dihydroxycoumarin
  RXN-10866, rxn32138; not balanced as written (CI:2); obsolete duplicate of rxn32136, rxn32142
H2O + 2'-Hydroxydaidzein <=> 3 H+ + 3-(2,4-dihydroxyphenyl)-4,7-dihydroxycoumarin
  RXN-10866, rxn32142; not balanced as written (CI:2); obsolete duplicate of rxn32136, rxn32138
2-methyl-6-phytyl-1,4-benzoquinone <=> delta-Tocopherol
  RXN-2561, rxn32158; not balanced as written (CPDFORMERROR)
NADH + H+ + Chlorophyll b <=> NAD + 7-hydroxy-chlorophyll a
  RXN-7678-(NAD), rxn32208; not balanced as written (CPDFORMERROR)
H2O + Ferulate <=> 2 H+ + 2'-Hydroxyferulic acid
  RXN-9269, rxn32391; not balanced as written (MI:C:-1/O:-2/R:1|CI:3)
H2O + Ferulate <=> 2 H+ + 2'-Hydroxyferulic acid
  RXN-9269, rxn32393; not balanced as written (MI:C:-1/O:-2/R:1|CI:3); obsolete duplicate of rxn32391, rxn32394
H2O + Ferulate <=> 2 H+ + 2'-Hydroxyferulic acid
  RXN-9269, rxn32394; not balanced as written (MI:C:-1/O:-2/R:1|CI:3); obsolete duplicate of rxn32391, rxn32393
trdrd <=> 2 H+ + trdox + 2 e-
  Reduced ferredoxin:dinitrogen oxidoreductase (ATP-hydrolysing), rxn32467; not balanced as written (MI:R:2|CI:2)
trdrd <=> 2 H+ + trdox + 2 e-
  Reduced ferredoxin:dinitrogen oxidoreductase (ATP-hydrolysing), rxn32468; not balanced as written (MI:R:2|CI:2); obsolete duplicate of rxn32467, rxn32491, rxn32494
trdrd <=> 2 H+ + trdox + 2 e-
  Reduced ferredoxin:dinitrogen oxidoreductase (ATP-hydrolysing), rxn32491; not balanced as written (MI:R:2|CI:2); obsolete duplicate of rxn32467, rxn32468, rxn32494
trdrd <=> 2 H+ + trdox + 2 e-
  Reduced ferredoxin:dinitrogen oxidoreductase (ATP-hydrolysing), rxn32494; not balanced as written (MI:R:2|CI:2); obsolete duplicate of rxn32467, rxn32468, rxn32491
NADPH + H+ + Chlorophyll b <=> NADP + 7-hydroxy-chlorophyll a
  RXN-7678-(NADP), rxn32496; not balanced as written (CPDFORMERROR)
H2O + alpha-Carotene <=> 2 H+ + alpha-Cryptoxanthin
  -, rxn32506; dG'0 -0.2 +/- 0.5 kcal/mol (eQuilibrator); not balanced as written (CI:2)
H2O + NADP + 7-hydroxy-chlorophyll a <=> NADPH + O2 + H+ + Chlorophyll a
  RXN-7679, rxn32540; not balanced as written (CPDFORMERROR)
H2O + NADP + 7-hydroxy-chlorophyll a <=> NADPH + O2 + H+ + Chlorophyll a
  RXN-7679, rxn32544; not balanced as written (CPDFORMERROR); obsolete duplicate of rxn32540
ATP + 2 H+ + Reduced flavodoxin <=> H2O + dATP + Oxidized flavodoxin
  RXN0-745, rxn32634; not balanced as written (CPDFORMERROR)
H2O + alpha-Cryptoxanthin <=> 2 H+ + Lutein
  -, rxn32769; dG'0 -0.2 +/- 0.5 kcal/mol (eQuilibrator); not balanced as written (CI:2)
GTP + 2 H+ + Reduced flavodoxin <=> H2O + dGTP + Oxidized flavodoxin
  RXN0-746, rxn32799; not balanced as written (CPDFORMERROR)
GTP + 2 H+ + Reduced flavodoxin <=> H2O + dGTP + Oxidized flavodoxin
  RXN0-746, rxn32800; not balanced as written (CPDFORMERROR); obsolete duplicate of rxn32799, rxn32801, rxn32806
GTP + 2 H+ + Reduced flavodoxin <=> H2O + dGTP + Oxidized flavodoxin
  RXN0-746, rxn32801; not balanced as written (CPDFORMERROR); obsolete duplicate of rxn32799, rxn32800, rxn32806
GTP + 2 H+ + Reduced flavodoxin <=> H2O + dGTP + Oxidized flavodoxin
  RXN0-746, rxn32806; not balanced as written (CPDFORMERROR); obsolete duplicate of rxn32799, rxn32800, rxn32801
2'-Hydroxyferulic acid <=> H2O + Scopoletin
  RXN-9270, rxn32858; not balanced as written (MI:C:1/H:1/O:2/R:-1)
2'-Hydroxyferulic acid <=> H2O + Scopoletin
  RXN-9270, rxn32864; not balanced as written (MI:C:1/H:1/O:2/R:-1); obsolete duplicate of rxn32858, rxn32866, rxn32870
2'-Hydroxyferulic acid <=> H2O + Scopoletin
  RXN-9270, rxn32866; not balanced as written (MI:C:1/H:1/O:2/R:-1); obsolete duplicate of rxn32858, rxn32864, rxn32870
2'-Hydroxyferulic acid <=> H2O + Scopoletin
  RXN-9270, rxn32870; not balanced as written (MI:C:1/H:1/O:2/R:-1); obsolete duplicate of rxn32858, rxn32864, rxn32866
UTP + 2 H+ + Reduced flavodoxin <=> H2O + dUTP + Oxidized flavodoxin
  RXN0-724, rxn32887; not balanced as written (CPDFORMERROR)
UTP + 2 H+ + Reduced flavodoxin <=> H2O + dUTP + Oxidized flavodoxin
  RXN0-724, rxn32888; not balanced as written (CPDFORMERROR); obsolete duplicate of rxn32887
H2O + Umbelliferone => 2 H+ + Esculetin
  RXN-9262, rxn32897; dG'0 -5.2 +/- 0.6 kcal/mol (eQuilibrator); not balanced as written (CI:2)
H2O + Umbelliferone => 2 H+ + Esculetin
  RXN-9262, rxn32903; dG'0 -5.2 +/- 0.6 kcal/mol (eQuilibrator); not balanced as written (CI:2); obsolete duplicate of rxn32897, rxn32906
H2O + Umbelliferone => 2 H+ + Esculetin
  RXN-9262, rxn32906; dG'0 -5.2 +/- 0.6 kcal/mol (eQuilibrator); not balanced as written (CI:2); obsolete duplicate of rxn32897, rxn32903
H2O + 4-Hydroxy-3-polyprenylbenzoate <=> 2 H+ + 3-Polyprenyl-4,5-dihydroxybenzoate
  -, rxn32955; not balanced as written (CI:2)
2 H+ + delta24-25-sitosterol <=> Sitosterol
  RXN-4224, rxn32980; not balanced as written (CI:-2); obsolete duplicate of rxn30822
Homogentisate + Phytyl diphosphate <=> CO2 + PPi + 2-methyl-6-phytyl-1,4-benzoquinone
  phytyl-diphosphate:homogentisate phytyltransferase (decarboxylating), rxn33007; not balanced as written (CPDFORMERROR)
9,9'-Di-cis-zeta-carotene <=> 2 H+ + 7,9,9'-tricis-Neurosporene
  RXN1F-404, rxn33012; dG'0 2.0 +/- 0.5 kcal/mol (eQuilibrator); not balanced as written (CI:2); obsolete duplicate of rxn31006
H2O + IAA-Asp => 2 H+ + 2-oxindole-3-acetyl-asp
  RXN-3184, rxn33013; not balanced as written (CI:2)
H2O + IAA-Asp => 2 H+ + 2-oxindole-3-acetyl-asp
  RXN-3184, rxn33014; not balanced as written (CI:2); obsolete duplicate of rxn33013
H2O + 1-Naphthol => 2 H+ + Naphthalene-1,4-diol
  -, rxn33128; dG'0 -5.2 +/- 0.6 kcal/mol (eQuilibrator); not balanced as written (CI:2)
H2O + 1-Naphthol => 2 H+ + Naphthalene-1,4-diol
  -, rxn33149; dG'0 -5.2 +/- 0.6 kcal/mol (eQuilibrator); not balanced as written (CI:2); obsolete duplicate of rxn33128
H2O + Sulfite + 2 Cytochromes-C-Oxidized <=> Sulfate + 2 H+ + 2 Cytochrome c2+
  Sulfite:ferricytochrome-c oxidoreductase, rxn33261; not balanced as written (MI:C:16/H:21/N:8/O:8/R:4|CI:1)
H2O + Sulfite + 2 Cytochromes-C-Oxidized <=> Sulfate + 2 H+ + 2 Cytochrome c2+
  Sulfite:ferricytochrome-c oxidoreductase, rxn33263; not balanced as written (MI:C:16/H:21/N:8/O:8/R:4|CI:1); obsolete duplicate of rxn33261
7,9,9'-tricis-Neurosporene <=> 2 H+ + 7,9,7',9'-Tetra-cis-lycopene
  RXN1F-434, rxn33300; dG'0 2.0 +/- 0.5 kcal/mol (eQuilibrator); not balanced as written (CI:2); obsolete duplicate of rxn31007
H2O + 4-Coumarate => 2 H+ + 2',4'-Dihydroxycinnamic acid
  RXN-9260, rxn33335; dG'0 -5.2 +/- 0.6 kcal/mol (eQuilibrator); not balanced as written (CI:2)
H2O + 4-Coumarate => 2 H+ + 2',4'-Dihydroxycinnamic acid
  RXN-9260, rxn33347; dG'0 -5.2 +/- 0.6 kcal/mol (eQuilibrator); not balanced as written (CI:2); obsolete duplicate of rxn33335, rxn33355
H2O + 4-Coumarate => 2 H+ + 2',4'-Dihydroxycinnamic acid
  RXN-9260, rxn33355; dG'0 -5.2 +/- 0.6 kcal/mol (eQuilibrator); not balanced as written (CI:2); obsolete duplicate of rxn33335, rxn33347
NADPH + O2 + H+ + Chlorophyllide <=> H2O + NADP + 7-hydroxy-chlorophyllide a
  RXN-7676, rxn33399; not balanced as written (CPDFORMERROR)
2 H2O + 2 NADP + 8 hn <=> 2 NADPH + O2 + 2 H+
  -, rxn33418
2,3-dimethyl-6-phytyl-1,4-benzoquinone <=> gamma-Tocopherol
  RXN-2543, rxn33538; not balanced as written (CPDFORMERROR)
7,9,7',9'-Tetra-cis-lycopene <=> trans-lycopene
  RXN1F-467, rxn33548; not balanced as written (CPDFORMERROR)
H2O + Feruloyl-CoA <=> 2 H+ + 6'-hydroxyferuloyl-CoA
  RXN4FS-5, rxn33551; dG'0 -5.2 +/- 0.6 kcal/mol (eQuilibrator); not balanced as written (CI:2)
H2O + Feruloyl-CoA <=> 2 H+ + 6'-hydroxyferuloyl-CoA
  RXN4FS-5, rxn33552; dG'0 -5.2 +/- 0.6 kcal/mol (eQuilibrator); not balanced as written (CI:2); obsolete duplicate of rxn33551
H2O + Umbelliferone => H+ + 2',4'-Dihydroxycinnamic acid
  RXN-9261, rxn33594
CTP + 2 H+ + Reduced flavodoxin <=> H2O + dCTP + Oxidized flavodoxin
  RXN0-723, rxn33635; not balanced as written (CPDFORMERROR)
CTP + 2 H+ + Reduced flavodoxin <=> H2O + dCTP + Oxidized flavodoxin
  RXN0-723, rxn33636; not balanced as written (CPDFORMERROR); obsolete duplicate of rxn33635, rxn33638, rxn33649, rxn33650
CTP + 2 H+ + Reduced flavodoxin <=> H2O + dCTP + Oxidized flavodoxin
  RXN0-723, rxn33638; not balanced as written (CPDFORMERROR); obsolete duplicate of rxn33635, rxn33636, rxn33649, rxn33650
CTP + 2 H+ + Reduced flavodoxin <=> H2O + dCTP + Oxidized flavodoxin
  RXN0-723, rxn33649; not balanced as written (CPDFORMERROR); obsolete duplicate of rxn33635, rxn33636, rxn33638, rxn33650
CTP + 2 H+ + Reduced flavodoxin <=> H2O + dCTP + Oxidized flavodoxin
  RXN0-723, rxn33650; not balanced as written (CPDFORMERROR); obsolete duplicate of rxn33635, rxn33636, rxn33638, rxn33649
NADH + 0.5 O2 + ADP + Phosphate + 2 H+ => 2 H2O + ATP + NAD
  Oxidative Phosphorylation, rxn33680; dG'0 -48.8 +/- 0.4 kcal/mol (eQuilibrator)
H2O + Umbelliferone => H+ + 2',4'-Dihydroxycinnamic acid
  RXN-9261, rxn33685; obsolete duplicate of rxn33594, rxn33693
H2O + Umbelliferone => H+ + 2',4'-Dihydroxycinnamic acid
  RXN-9261, rxn33693; obsolete duplicate of rxn33594, rxn33685
4 H+ + Coumestrol => H2O + Anhydroglycinol
  -, rxn33772; not balanced as written (CI:4)
4 H+ + Coumestrol => H2O + Anhydroglycinol
  -, rxn33780; not balanced as written (CI:4); obsolete duplicate of rxn33772, rxn33782
4 H+ + Coumestrol => H2O + Anhydroglycinol
  -, rxn33782; not balanced as written (CI:4); obsolete duplicate of rxn33772, rxn33780
Glycerol-3-phosphate + 3 18 Carbon Fatty Acid Chain <=> Phosphate + Lipid
  Lipid Synthesis, rxn33897; not balanced as written (CPDFORMERROR)
7 ATP + 14 NADPH + 8 Acetyl-CoA + 14 H+ => 6 H2O + 14 NADP + 7 ADP + 7 Phosphate + 8 CoA + Palmitate
  Lumped Palmitate (16:0) Synthesis, rxn33898; not balanced as written (MI:H:6/O:7|CI:-8)
7 ATP + 14 NADPH + 8 Acetyl-CoA + 14 H+ <=> 6 H2O + 14 NADP + 7 ADP + 7 Phosphate + 8 CoA + d
  Lumped Palmitate (16:0) Synthesis, rxn33899; not balanced as written (CPDFORMERROR)
H2O + 4 S-Adenosyl-L-methionine + Glycerol-3-phosphate + 1.97 C <=> Phosphate + 2 CoA + 3 S-Adenosyl-homocysteine + Diacylglyceryl-N,N,N-trimethylhomoserine
  Average DGTS Lipid, rxn33929; not balanced as written (CPDFORMERROR)
ATP + NH3 + Uracil Triphosphate <=> ADP + Phosphate + CTP
  CTP Synthase, rxn34035; not balanced as written (CPDFORMERROR)
10-Formyltetrahydrofolate + 5-Phospho-D-Ribosyl-Glycinemide <=> Tetrahydrofolate + N-Formyl-GAR
  Phosphoribosylglycineamide Formyltransferase, rxn34054; not balanced as written (CPDFORMERROR)
H2O + ATP + CO2 + Chloroplastice 5-Aminoimidazole Ribonucleotide <=> ADP + Phosphate + 5'-Phosphoribosyl-4-carboxy-5-aminoimidazole
  N5 Carboxyaminoimidazole Ribonucleotide Synthase, rxn34057; not balanced as written (CPDFORMERROR)
Ethanol + PQQ (Pyrroloquinoline-quinone) oxidized form <=> 2 H+ + Acetaldehyde + PQQ (pyrroloquinoline-quinone) reduced form
  alcohol dehydrogenase, rxn34195; not balanced as written (CPDFORMERROR)
Plastoquinol + 2 Plastocyanin(Cu2+) <=> 2 H+ + Plastoquinone + 2 Plastocyanin(Cu+)
  cytochrome b6/f complex, rxn34200; not balanced as written (CPDFORMERROR)
Reducedferredoxin + 2 Plastocyanin(Cu2+) <=> Oxidizedferredoxin + 2 Plastocyanin(Cu+)
  Cyclic Electron Flow, rxn34201; not balanced as written (CPDFORMERROR)
Oxidizedferredoxin + 2 hn + 2 Plastocyanin(Cu+) <=> Reducedferredoxin + 2 Plastocyanin(Cu2+)
  photosystem I, rxn34263; not balanced as written (CPDFORMERROR)
73 H2O + 225 Phosphate + starch n=300 repeat units (80 repeat units amylose, 220 repeat units amylopectin, corresponds to maize starch) <=> 75 D-Glucose + 225 Glucose-1-phosphate
  degradation of starch300 by phosphorylase, amylase, dextrinase, maltase (chloroplast), 1:3 glc:g1p (light-dep rxn), rxn34268; also called degradation of starch300 by phosphorylase, amylase, dextrinase, maltase, 1:3 glc:g1p (light-dep rxn); not balanced as written (CPDFORMERROR)
48 H2O + 250 Phosphate + starch n=300 repeat units (80 repeat units amylose, 220 repeat units amylopectin, corresponds to maize starch) <=> 50 D-Glucose + 250 Glucose-1-phosphate
  degradation of starch300 by phosphorylase, amylase, dextrinase, maltase (chloroplast), 1:5 glc:g1p (dark-dep rxn), rxn34269; also called degradation of starch300 by phosphorylase, amylase, dextrinase, maltase, 1:5 glc:g1p (dark-dep rxn); not balanced as written (CPDFORMERROR)
2 H2O + 300 ADPglucose <=> 300 ADP + 300 H+ + starch n=300 repeat units (80 repeat units amylose, 220 repeat units amylopectin, corresponds to maize starch)
  starch synthase (300 glc units) (chloroplast), rxn34270; also called starch synthase (300 glc units); not balanced as written (CPDFORMERROR)
L-Glutamate <=> L-Glutamate_biomass
  R_Bc6, rxn34274; not balanced as written (CPDFORMERROR)
L-Alanine <=> L-Alanine_biomass
  R_Bc7, rxn34275; not balanced as written (CPDFORMERROR)
L-Aspartate <=> L-Aspartate_biomass
  R_Bc8, rxn34276; not balanced as written (CPDFORMERROR)
Glycine <=> Glycine_biomass
  R_Bc9, rxn34277; not balanced as written (CPDFORMERROR)
L-Serine <=> L-Serine_biomass
  R_Bc11, rxn34278; not balanced as written (CPDFORMERROR)
L-Threonine <=> L-Threonine_biomass
  R_Bc12, rxn34279; not balanced as written (CPDFORMERROR)
L-Methionine <=> L-Methionine_biomass
  R_Bc13, rxn34280; not balanced as written (CPDFORMERROR)
L-Cysteine <=> L-Cysteine_biomass
  R_Bc14, rxn34281; not balanced as written (CPDFORMERROR)
L-Valine <=> L-Valine_biomass
  R_Bc15, rxn34282; not balanced as written (CPDFORMERROR)
L-Leucine <=> L-Leucine_biomass
  R_Bc16, rxn34283; not balanced as written (CPDFORMERROR)
L-Isoleucine <=> L-Isoleucine_biomass
  R_Bc17, rxn34284; not balanced as written (CPDFORMERROR)
L-Glutamine <=> L-Glutamine_biomass
  R_Bc18, rxn34285; not balanced as written (CPDFORMERROR)
L-Arginine <=> L-Arginine_biomass
  R_Bc19, rxn34286; not balanced as written (CPDFORMERROR)
L-Proline <=> L-Proline_biomass
  R_Bc20, rxn34287; not balanced as written (CPDFORMERROR)
L-Lysine <=> L-Lysine_biomass
  R_Bc21, rxn34288; not balanced as written (CPDFORMERROR)
L-Histidine <=> L-Histidine_biomass
  R_Bc22, rxn34289; not balanced as written (CPDFORMERROR)
L-Phenylalanine <=> L-Phenylalanine_biomass
  R_Bc23, rxn34290; not balanced as written (CPDFORMERROR)
L-Tyrosine <=> L-Tyrosine_biomass
  R_Bc24, rxn34291; not balanced as written (CPDFORMERROR)
L-Tryptophan <=> L-Tryptophan_biomass
  R_Bc25, rxn34292; not balanced as written (CPDFORMERROR)
L-Asparagine <=> L-Asparagine_biomass
  R_Bc26, rxn34293; not balanced as written (CPDFORMERROR)
D-Glucose <=> alpha-D-Glucose
  R_RN03_p, rxn34297; dG'0 -0.5 +/- 0.0 kcal/mol (openTECR)
NADH + O2 + Fatty acid <=> NAD + omega-Hydroxy fatty acid
  cytochrome P450, CYP711 clan  [SP:A8HNR0_CHLRE], rxn34301; also called cytochrome P450, CYP711 clan [SP:A8HNR0_CHLRE]; not balanced as written (MI:C:1/H:1/O:-1/R:-1)
NADPH + O2 + Fatty acid <=> NADP + omega-Hydroxy fatty acid
  cytochrome P450, CYP711 clan  [SP:A8HNR0_CHLRE], rxn34302; also called cytochrome P450, CYP711 clan [SP:A8HNR0_CHLRE]; not balanced as written (MI:C:1/H:1/O:-1/R:-1)
trans-3-Chloro-2-propene-1-ol <=> 2 H+ + 3-Chloroallyl aldehyde
  CHLREDRAFT_121409 hypothetical protein  [SP:A8JB38_CHLRE], rxn34308; also called CHLREDRAFT_121409 hypothetical protein [SP:A8JB38_CHLRE]; not balanced as written (CPDFORMERROR)
H2O + 3-Chloroallyl aldehyde <=> 2 H+ + trans-3-Chloroacrylic acid
  CHLREDRAFT_135609 aldehyde dehydrogenase  [SP:A8IJ19_CHLRE], rxn34309; also called CHLREDRAFT_135609 aldehyde dehydrogenase [SP:A8IJ19_CHLRE]; not balanced as written (CPDFORMERROR)
H2O + G00143 <=> Acetate + G00144
  N-acetylglucosaminyl-phosphatidylinositol de-N-acetylase  [SP:A8INV6_CHLRE], rxn34310; also called N-acetylglucosaminyl-phosphatidylinositol de-N-acetylase [SP:A8INV6_CHLRE]; not balanced as written (CPDFORMERROR)
Palmitoyl-CoA + G00144 <=> CoA + G00145
  CHLREDRAFT_168820 inositol acyltransferase  [SP:A8HUP9_CHLRE], rxn34311; also called CHLREDRAFT_168820 inositol acyltransferase [SP:A8HUP9_CHLRE]; not balanced as written (CPDFORMERROR)
Dolichyl phosphate D-mannose + G00147 <=> Dolichyl phosphate + G00148
  CHLREDRAFT_142782 hypothetical protein  [SP:A8I707_CHLRE], rxn34312; also called CHLREDRAFT_142782 hypothetical protein [SP:A8I707_CHLRE]; not balanced as written (CPDFORMERROR)
UDP-N-acetylglucosamine + G00157 <=> UDP + G00162
  exostosin-like glycosyltransferase  [SP:A8IKC6_CHLRE], rxn34313; also called exostosin-like glycosyltransferase [SP:A8IKC6_CHLRE]; not balanced as written (CPDFORMERROR)
UDP-N-acetylglucosamine + G00163 <=> UDP + G00164
  exostosin-like glycosyltransferase  [SP:A8IKC6_CHLRE], rxn34314; also called exostosin-like glycosyltransferase [SP:A8IKC6_CHLRE]; not balanced as written (CPDFORMERROR)
H2O + G00171 <=> D-Glucose + G00010
  glycoside-hydrolase-like protein  [SP:A8IRW5_CHLRE], rxn34315; also called glycoside-hydrolase-like protein [SP:A8IRW5_CHLRE]; not balanced as written (CPDFORMERROR)
H2O + G00010 <=> D-Glucose + G00011
  glycoside-hydrolase-like protein  [SP:A8IRW5_CHLRE], rxn34316; also called glycoside-hydrolase-like protein [SP:A8IRW5_CHLRE]; not balanced as written (CPDFORMERROR)
GDP-mannose + G00005 <=> GDP + G10526
  glycosyl transferase; group 1  [SP:A8JCS3_CHLRE], rxn34317; also called glycosyl transferase; group 1 [SP:A8JCS3_CHLRE]; not balanced as written (CPDFORMERROR)
GDP-mannose + G00004 <=> GDP + G00005
  glycosyl transferase, group 1  [SP:A8JEG5_CHLRE], rxn34318; also called glycosyl transferase, group 1 [SP:A8JEG5_CHLRE]; not balanced as written (CPDFORMERROR)
O2 + 2,3-Bis(4-hydroxyphenyl)-1,2-propanediol => 3 H+ + 4-Hydroxybenzoate + 4-Hydroxyphenacyl alcohol
  aci-reductone dioxygenase  [SP:A8IY04_CHLRE], rxn34319; also called aci-reductone dioxygenase [SP:A8IY04_CHLRE]; not balanced as written (CI:2)
H2O + G06780 <=> Sulfate + G13033
  CHLREDRAFT_205499 arylsulfatase-like protein  [SP:A8IB85_CHLRE], rxn34320; also called CHLREDRAFT_205499 arylsulfatase-like protein [SP:A8IB85_CHLRE]; not balanced as written (CPDFORMERROR)
H2O + G09660 <=> Sulfate + G02632
  CHLREDRAFT_205499 arylsulfatase-like protein  [SP:A8IB85_CHLRE], rxn34321; also called CHLREDRAFT_205499 arylsulfatase-like protein [SP:A8IB85_CHLRE]; not balanced as written (CPDFORMERROR)
Phosphatidylethanolamine + G00149 <=> 1,2-Diacyl-sn-glycerol + G13044
  CHLREDRAFT_186686 hypothetical protein  [SP:A8I9K8_CHLRE], rxn34322; also called CHLREDRAFT_186686 hypothetical protein [SP:A8I9K8_CHLRE]; not balanced as written (CPDFORMERROR)
NADPH + O2 + H+ + Cyclophosphamide anhydrous <=> H2O + NADP + 4-Hydroxycyclophosphamide
  cytochrome P450, CYP711 clan  [SP:A8ITR3_CHLRE], rxn34323; also called cytochrome P450, CYP711 clan [SP:A8ITR3_CHLRE]; not balanced as written (CPDFORMERROR)
Cyclophosphamide anhydrous <=> 2-Chloroethanal + 3-Dechloroethylifosfamide
  cytochrome P450, CYP711 clan  [SP:A8ITR3_CHLRE], rxn34324; also called cytochrome P450, CYP711 clan [SP:A8ITR3_CHLRE]; not balanced as written (CPDFORMERROR)
2 H2O + 2 NADP + 3 ADP + 3 Phosphate + 8 hv <=> 3 ATP + 2 NADPH + O2 + 2 H+
  R_REner01_p, rxn34325; not balanced as written (CPDFORMERROR)
hv <=> (nothing)
  R_REner02_p, rxn34326; not balanced as written (CPDFORMERROR)
H2O + NADP + 4 hv <=> NADPH + 0.5 O2 + H+
  R_REner03_p, rxn34327; not balanced as written (CPDFORMERROR)
2 ADP + 2 Phosphate + 2 hv <=> 2 ATP
  R_REner06_p, rxn34329; not balanced as written (CPDFORMERROR)